POLE3: innate immunity interactions
Curated in InnateDB. Organism: Homo sapiens.

APP interacts with POLE3 (physical association). protein array, PMID 21832049